Reaction: 5,20-epoxytax-11-en-4alpha-ol,[reduced NADPH---hemoprotein reductase]:oxygen oxidoreductase (9alpha-hydroxylating)
KEGG reaction R13290

Equation:
5,20-Epoxytax-11-en-4alpha-ol + [Reduced NADPH---hemoprotein reductase] + Oxygen <=> 5,20-Epoxytax-11-ene-4alpha,9alpha-diol + [Oxidized NADPH---hemoprotein reductase] + H2O

Compounds:
H2O (C00001, H2O)
Oxygen (C00007, O2)
[Reduced NADPH---hemoprotein reductase] (C03024)
[Oxidized NADPH---hemoprotein reductase] (C03161)
5,20-Epoxytax-11-en-4alpha-ol (C22889, C20H32O2)
5,20-Epoxytax-11-ene-4alpha,9alpha-diol (C22891)

Enzymes:
taxane 9alpha-hydroxylase (EC 1.14.14.185)
